A drug

## Properties
* Formula: C14H12NNaO4
* Exact mass: 281.0664
* Mol weight: 281.24

## Efficacy
* Antibacterial

## Class
* Antibacterial
* DG01550  Quinolone

This drug is Droxacin sodium (USAN).
KEGG drug D02467

## Classification
* Drug groups > Antibacterial > DG01550  Quinolone
* Antimicrobials > Antibacterials > Nucleic acid synthesis inhibitor > Other quinolone

## Comment
* Quinolones

## Cross-references
* CAS: 57363-13-0
* PubChem: 7849523
* NIKKAJI: J14.544K
